A1CF (APOBEC1 complementation factor)
Signalling relations curated in SPIKE. Organism: Homo sapiens.

Interacts with: CELF2 (IP) [PMID 16713569]